A drug

Properties
- Formula: C22H26N2O4
- Exact mass: 382.1893
- Mol weight: 382.4528

Efficacy
- Antianxiety, Antistress

Targets
- GABAA-receptor (benzodiazepine binding site) agonist

Pathways of the targets
- Neuroactive ligand-receptor interaction (hsa04080)
- GABAergic synapse (hsa04727)

Interactions
- Drug interaction

Class
- Neuropsychiatric agent
- DG01567  GABA-A receptor agonist
- DG01914  Anxiolytics, benzodiazepine derivatives

The drug described above: Dextofisopam (USAN/INN)
KEGG drug D03737

Classification
- Drug groups > Neuropsychiatric agent > DG01567  GABA-A receptor agonist
- Drug groups > Neuropsychiatric agent > DG01914  Anxiolytics, benzodiazepine derivatives
- Target-based classification of drugs > Ion channels > Ligand-gated ion channels > GABA (ionotropic) > GABR

Comment
- Benzodiazepine derivative
- See Tofisopam
- Treatment of irritable bowel syndrome, Crohn's disease

Cross-references
- CAS: 82059-50-5
- PubChem: 17397826
- LigandBox: D03737
